The neddylation pathway

Organism: Plasmodium falciparum 3D7
Source: Malaria Parasite Metabolic Pathways (MPMP)

Proteins in the map:
- Deneddylase (EC 3.4.22.68): PF3D7_1233900 (sentrin-specific protease 1)
- E3 (EC 6.3.2.19): PF3D7_0312100 (E3 ubiquitin-protein ligase, putative); PF3D7_0316900 (E3 ubiquitin-protein ligase, putative); PF3D7_0319100 (E3 ubiquitin-protein ligase RBX1, putative); PF3D7_0627300 (E3 ubiquitin-protein ligase RNF5, putative); PF3D7_0704600 (HECT-type E3 ubiquitin ligase UT); PF3D7_0707700 (E3 ubiquitin-protein ligase, putative); PF3D7_0826100 (HECT-like E3 ubiquitin ligase, putative); PF3D7_1012000 (ring zinc finger protein, putative); PF3D7_1119400 (ubiquitin-protein ligase, putative)
- NAE1 (EC 6.2.1.45): PF3D7_0817000 (NEDD8-activating enzyme E1 catalytic subunit, putative)
- NEDD8: PF3D7_1313000 (ubiquitin-like protein nedd8 Get5)
- UBE2M/F (EC 6.3.2.19): PF3D7_0527100 (ubiquitin-conjugating enzyme E2 13); PF3D7_1245300 (NEDD8-conjugating enzyme UBC12, putative)

Category: Biochemistry > Post-translational - Ubiquitin-dependent processes
